glutathione synthetase (Glutathione synthetase, gshB, UniProt P04425)

Organism: Escherichia coli K-12
EC: 6.3.2.3
Copies in the complex: 4

Function
Involved in ATP binding. ATP + gamma-L-glutamyl-L-cysteine + glycine = ADP + phosphate + glutathione.

Reactions catalysed
γ-Glutamylcysteine + Glycine + Adenosine triphosphate => Hydrogen Ion + Phosphate + Adenosine diphosphate + Glutathione